Reaction: all-trans-zeaxanthin (MNXM1364630) + Acceptor (MNXM8975) + H2O (WATER) = a reduced two electron carrier (MNXM36) + beta-cryptoxanthin (MNXM729605) + O2 (MNXM735438)
Not balanced or not checked.
Compounds:
- all-trans-zeaxanthin (MNXM1364630; chebi:27547), C40H56O2, charge 0, SMILES CC1=C(/C=C/C(C)=C/C=C/C(C)=C/C=C/C=C(C)/C=C/C=C(C)/C=C/C2=C(C)C[C@@H](O)CC2(C)C)C(C)(C)C[C@H](O)C1
- Acceptor (MNXM8975; keggC:C00028)
- H2O (WATER; mnx:WATER), H2O, charge 0, SMILES [H]O[H]
- a reduced two electron carrier (MNXM36; metacycM:Donor-H2), H4*, charge 0, SMILES [H][*]([H])([H])[H]
- beta-cryptoxanthin (MNXM729605; chebi:10362), C40H56O, charge 0, SMILES CC1=C(/C=C/C(C)=C/C=C/C(C)=C/C=C/C=C(C)/C=C/C=C(C)/C=C/C2=C(C)C[C@@H](O)CC2(C)C)C(C)(C)CCC1
- O2 (MNXM735438; chebi:15379), O2, charge 0, SMILES O=O

The same reaction in each source database:
- ModelSEED: O2 + beta-Cryptoxanthin + Donor-H2 = H2O + Zeaxanthin + Acceptor

Names: beta-carotene 3-hydroxylase; RXN-8026.r
EC numbers: 1.14.13.129 (Transferred entry: 1.14.15.24)
Source identifiers: ModelSEED rxn38450
MetaNetX MNXR182531
